Organism: Aliivibrio salmonicida (strain LFI1238) (Vibrio salmonicida (strain LFI1238))

Member: Phosphatidylglycerol--prolipoprotein diacylglyceryl transferase, gene lgt (VSAL_I0572), UniProt B6EMX8, EC 2.5.1.145
  L-cysteinyl-[prolipoprotein] + a 1,2-diacyl-sn-glycero-3-phospho-(1'-sn-glycerol) = an S-1,2-diacyl-sn-glyceryl-L-cysteinyl-[prolipoprotein] + sn-glycerol 1-phosphate + H(+) [RHEA:56712]
  Location: Cell inner membrane; Multi-pass membrane protein
  Evidence for the pathway: by sequence model

Pathway: lipoprotein biosynthesis (diacylglyceryl transfer) (protein modification) in Aliivibrio salmonicida (strain LFI1238) (Vibrio salmonicida (strain LFI1238)).
